Relations of Homo sapiens POLR2A in PhosphoSitePlus, through Pathway Commons

POLR2A has its phosphorylation controlled by BRD4 [PMID 10886368, 10958691, 10995388, 11425311, 12721286, 14517250 and 59 more]; CDK1 [PMID 15302935, 16964243, 18234856, 18669648, 19276368, 19351860 and 25 more]; CDK12 [PMID 10364292, 10886368, 10958691, 10995388, 11425311, 12721286 and 70 more]; CDK13 [PMID 10364292, 10886368, 10958691, 10995388, 11425311, 12721286 and 70 more]; CDK7 [PMID 10364292, 10886368, 10958691, 10995388, 11425311, 12721286 and 94 more]; CDK9 [PMID 10364292, 10886368, 10958691, 10995388, 11425311, 12721286 and 71 more]; DYRK1A [PMID 10364292, 10886368, 10958691, 10995388, 11425311, 12721286 and 70 more]; PRKDC [PMID 10886368, 10958691, 10995388, 11425311, 12721286, 14517250 and 62 more].
POLR2A has its state changed by CDK12 [PMID 10364292, 10886368, 10958691, 10995388, 11425311, 12721286 and 72 more]; CDK7 [PMID 2944599, 8876179, 9407024, 9765293, 10364292, 10886368 and 109 more]; CDK9 [PMID 2944599, 7853496, 9407024, 9857195, 10364292, 10733565 and 87 more].